EC 2.4.1.207: xyloglucan:xyloglucosyl transferase (BRENDA) (part 3 of 15)
Reaction: breaks a beta-(1->4) bond in the backbone of a xyloglucan and transfers the xyloglucanyl segment on to O-4 of the non-reducing terminal glucose residue of an acceptor, which can be a xyloglucan or an oligosaccharide of xyloglucan

Natural substrates and products (continued):
- donor xyloglucan + xyloglucan acceptor -> ? (the xyloglucan:xyloglucosyl transferase gene TCH4 is strongly upregulated by environmental stimuli, enzyme may function in modifying cell walls to allow growth, airspace formation, the development of vasculature, and reinforcement of regions under mechanical strain, TCH4 protein may contribute to the adaptive changes in morphogenesis that occurs in the organism following exposure to mechanical stimuli); Arabidopsis thaliana [Antosiesicz 1997]
- donor xyloglucan + xyloglucan acceptor; comment, then products: reconnecting enzyme for xyloglucans, involved in the interweaving or reconstruction of cell wall matrix, which is responsible for chemical creepage that leads to morphological changes in the cell wall, responsible for cell wall loosening and integration of cell wall architecture (not stated); Vigna angularis [Nishitani 1992]
- mixed-linkage (1->3,1->4)-beta-D-glucan -> xyloglucan oligosaccharide; Equisetum arvense, Equisetum fluviatile, Equisetum hyemale, Equisetum scirpoides, Equisetum telmateia, Equisetum variegatum, Coleochaete scutata [Fry 2008]
- xyloglucan -> ?; Diospyros kaki [Han 2015b]
- xyloglucan oligosaccharides + xyloglucan -> ?; Brassica oleracea [Takeda 2004]
- xyloglucan oligosaccharides + xyloglucan -> ? + xyloglucan (xyloglucans with MW of about 600-1000 kDa; product: MW about 50 kDa); Vigna angularis [Kaku 2004]

Substrates and products:
- NXET has also a xyloglucan-specific hydrolase activity, cleavage sites for hydrolysis and endotransglycosylation are identical, hydrolase action is significantly only under conditions, where suitable acceptor chain-end concentrations are limiting; Tropaeolum majus [Fanutti 1996]
- PttXET16A has 4 conserved Cys residues; Populus tremula x Populus tremuloides [Bourquin 2002]
- SR-labelled xyloglucan-oligosaccharides, laminari-oligosaccharides, mixed-linkage (1,3/1,4)-beta-D-glucosaccharides, (1,4)-beta-D-glucurono-xylooligosaccharides, cello-oligosaccharides, manno-oligosaccharides and penta-galacturonic acid oligosaccharide, are used as acceptors. Preferred substrate are xyloglucan-oligosaccharides and cello-oligosaccharides, no activity is detected in tissues other than germinating seeds with laminari-oligosaccharides, mixed-linkage (1,3/1,4)-beta-D-glucosaccharides, (1,4)-beta-D-glucurono-xylooligosaccharides, manno-oligosaccharides and penta-galacturonic acid oligosaccharide. Heterotransglycosylation activities and acceptor substrate specificity of TmXET6.3, overview; Tropaeolum majus [Stratilova 2019]
- XET5 catalyzes the in vitro formation of covalent linkages between xyloglucans and cellulosic substrates and between xyloglucans and (1,3 1,4)-beta-D-glucans; Hordeum vulgare [Hrmova 2007]
- XTH isozyme spcificities with different donor substrates, tamarind xyloglucan-derived oligosacchrides, overview; Arabidopsis thaliana [Maris 2011]
- XTH isozyme spcificities with different donor substrates, tamarind xyloglucan-derived oligosacchrides, overview. AtXTH13 catalyzes the release of XGO1 (Glc4-based xylogluco-oligosaccharides) and XGO3 (Glc12-based xyloglucooligosaccharides) from a mixture of minimal XET/XEH substrates, XGO2 (Glc8-based xylogluco-oligosaccharides), derived from tamarind seed xyloglucan and bearing naturally variable galactosylation. The rate of release of XGO1 is identical to that of XGO3 at all substrate concentrations across a wide range; Arabidopsis thaliana [Maris 2011]
- XTH isozyme specificity with different donor substrates, tamarind xyloglucan-derived oligosaccharides, overview; Arabidopsis thaliana [Maris 2011]
- [3H]XXXGol and tamarind xyloglucan are used as substrates in a radioactive enzyme assay to yield [3H]polysaccharide; Arabidopsis thaliana [Nguyen-Phan 2019]
- activity assay with reduced xyloglucan-derived nonasaccharide as substrate; Populus tremula x Populus tremuloides [Nishikubo 2011]
- anionic, oxidised derivatives of xyloglucan are used as substrates for AtXTH24; Arabidopsis thaliana [Takeda 2008]
- contains strongly conserved sequence motif of XETs: DEIDFEFLG; Arabidopsis thaliana, Populus tremula x Populus tremuloides [Campbell 1999, Bourquin 2002]
- different assay methods, overview; Brassica oleracea var. botrytis [Henriksson 2003]
- does not produce any hetero-transglycosylation products with cello-oligosaccharides or lactose; Populus tremula x Populus tremuloides [Baumann 2007]
- enzyme FvXTH9 shows activity of mixed-linkage glucan:xyloglucan endotransglucosylase (MXE, EC 2.4.1.B52), cellulose:xyloglucan endotransglucosylase (CXE, EC 2.4.1.B52), and xyloglucan endotransglucosylase (XET) activities; Fragaria vesca [Witasari 2019]
- enzyme XTH15, a classical group-I/II xyloglucan endotransglucosylase/hydrolase (XTH), has high xyloglucan endotransglucosylase (XET) and undetectable xyloglucan hydrolase (XEH) activity in vitro; Arabidopsis thaliana [Shi 2015b]
- enzyme activity assay with partially purified apple xyloglucan as donor and [3H]XXXG-ol as xyloglucan acceptor substrate; Solanum lycopersicum, Malus domestica [Munoz-Bertomeu 2013]
- enzyme activity assay with partially purified apple xyloglucan as donor and [3H]XXXGol as xyloglucan acceptor substrate; Solanum lycopersicum [Munoz-Bertomeu 2013]
- enzyme activity assay with partially purified tamarind xyloglucan as donor and [3H]XXXG-ol as xyloglucan acceptor substrate; Populus tremula x Populus tremuloides, Arabidopsis thaliana, Arabidopsis thaliana Col-0 [Miedes 2013]
- enzyme predominantly catalyzes hetero-transglycosylation. Its preferred donor substrates (cellulose or mixed-linkage beta-glucan) differ qualitatively from its acceptor substrate xyloglucan. HTG generates stable cellulose-xyloglucan and mixed-linkage beta-glucan-xyloglucan covalent bonds. No donor substrate: cellohexaose; Equisetum fluviatile [Simmons 2015]
- evaluation of the substrate specificities of xyloglucan acceptors by using a set of synthetic oligosaccharides obtained by automated glycan assembly. The ability of XETs to incorporate the oligosaccharides into polysaccharides printed as microarrays and into stem sections is assessed, showing that single xylose substitutions are sufficient for transfer, and xylosylation of the terminal glucose residue is not required by XETs, independent of plant species. To obtain information on the potential xylosylation pattern of the natural acceptor of XETs, that is, the nonreducing end of xyloglucan, the activity of xyloglucan xylosyl transferase (XXT) 2 on the synthetic xyloglucan oligosaccharides is tested. Acceptor substrate specificities of XET, overview; Arabidopsis thaliana, Pisum sativum [Ruprecht 2018]
- in absence of reduced xyloglucan-derived heptasaccharide XXXG-ol enzyme depolymerizes xyloglucan by hydrolysis and in the presence of it by both hydrolysis and endotransglycosylation; Actinidia deliciosa [Schröder 1998]
- incorporation of sulforhodamine-labelled xyloglucan oligosaccharides (XyGO-SR) into xyloglucan; Cuscuta reflexa [Olsen 2017]
- isozyme XHT31 shows predominant undetectable xyloglucan endohydrolase, XEH, activity and has only slight xyloglucan endotransglucosylase, XET, activity in vitro. Usage of XXXG-ol as acceptor substrate and of xyloglucan as donor substrate. XXXG-ol is the preferred XET acceptor substrate, among five cellotetraitol-based oligosaccharides tested. Isozyme XTH31's XET activity is strongly compromised when the second Xyl residue is galactosylated. XTH31 cleaves the substrate from about 186 kDa to 6 kDa (median sizes) within 40 h, gas spectrometric analysis. The isozyme does not have a preferred cleavage site close to either terminus. The complete hydrolysis of a 186-kDa tamarind xyloglucan molecule to yield Glc4-based oligosaccharides would require about 150 cuts. XEH action continues for at least 40 h, with an initial rate of about 1.5 cuts per starting molecule per hour. Substrate specificity of Arabidopsis thaliana XET isozymes XTH15 and XTH31, overview. The acceptor site of XTH31 is relatively poor at accommodating substrates that have Gal (or Fuc-Gal) simultaneously on the 2nd and 3rd isoprimeverose groups, counted from the nonreducing end; Arabidopsis thaliana [Shi 2015a]
- isozyme XTH14 uses donor substrates in order of preference xyloglucan >> watersoluble cellulose acetate > hydroxyethylcellulose > mixed-linkage beta-glucan > carboxymethylcellulose > methylcellulose, thus, all nonxyloglucan substrates show very low activity rates in comparison to xyloglucan. Isozyme XTH26 is able to use watersoluble cellulose acetate at a low rate but shows no activity with any of the other non-xyloglucan substrates tested; Arabidopsis thaliana [Maris 2009]
- isozyme XTH15 has high xyloglucan endotransglucosylase, XET, and undetectable xyloglucan endohydrolase, XEH, activity in vitro. Usage of XXXG-ol as acceptor substrate and of xyloglucan as donor substrate. XXXG-ol is the preferred XET acceptor substrate, among five cellotetraitol-based oligosaccharides tested. XTH15's XET activity tolerateds substitution at the second Xyl residue. Substrate specificity of Arabidopsis thaliana XET isozymes XTH15 and XTH31, overview; Arabidopsis thaliana [Shi 2015a]
- isozymes sXET and eXET show different specificities for xyloglucan-derived oligosaccharide acceptor substrates, and distinct preferences in selecting the site of attack on xyloglucan molecules; Tropaeolum majus [Sulova 2003b]
- no acceptors: alpha-D-Xylp(1-6)D-Glc and isoprimeverose; Pisum sativum [Fry 1992]
- no action on other poly- and oligosaccharides than xyloglucan, such as cellulose, its soluble derivatives, mixed linkage beta-glucans, cello-oligosaccharides, enzyme catalyzes, additional to the powerful and specific xyloglucan endo-transglycosylase action, the hydrolysis of tamarind xyloglucan to a mixture of oligosaccharides of different sizes, hydrolysis increases at low substrate concentrations; Tropaeolum majus [Fanutti 1993]
- no activity towards barley 1,3-1,4-beta-D-glucan (high viscosity), and locust bean gum galactomannan, no transferase activities are detected with laminarin, lichenin, pustulan, barley arabinoxylan, Konjac glucomannan, citrus fruit pectin and esterified pectin (potassium salt), orange polygalacturonic acid (sodium salt), soybean pectic fibre rhamnogalactouronan, beta-D-galactans (from lupin and potato) and arabinogalactan protein (from gum arabic); Hordeum vulgare [Hrmova 2009]
- no endoglucanase activity; Arabidopsis thaliana [Campbell 1999]
- no hydrolytic activity can be detected with either isoenzyme; Hordeum vulgare [Hrmova 2009]
- no hydrolytic activity of the wild-type or N93S mutant enzyme; Populus tremula x Populus tremuloides [Kallas 2005]
- no hydrolytic activity with xyloglucan (EC 3.2.1.151) by isozyme DkXTH1; Diospyros kaki [Han 2015b]
- no hydrolytic activity with xyloglucan (EC 3.2.1.151) by isozyme DkXTH2; Diospyros kaki [Han 2015b]
- no transferase activities are detected with laminarin, lichenin, pustulan, barley arabinoxylan, Konjac glucomannan, citrus fruit pectin, and esterified pectin (potassium salt), orange polygalactouronic acid (sodium salt), soybean pectic fiber rhamnogalactouronan, beta-D-galactans, and arabinogalactan protein with xyloglucan oligosaccharide and cellooligosaccharide, no transferase activity is detected laminari-oligosaccharides as acceptor substrates; Hordeum vulgare [Hrmova 2007]
- no transferase activity is detected with laminarin, lichenin, pustulan, barley arabinoxylan, glucomannan, citrus fruit pectin or esterified pectin (potassium salt), orange polygalacturonic acid (sodium salt), soybean pectic fiber rhamnogalactouronan, lupin or potato beta-D-galactans, or gum arabic; Hordeum vulgare [Hrmova 2007]
- not: Xyl1Glc3, XylGlc2; Phaseolus vulgaris, Pisum sativum [Lorences 1993]
- not: carboxymethylcellulose, barley glucan; Arabidopsis thaliana [Purugganan 1997]
- not: cellobiose-SR; Convallaria majalis, Pinus radiata, Zea mays, Nicotiana tabacum, Arabidopsis thaliana, Picea abies, Helianthus annuus, Selaginella sp., Lemna minor, Linum usitatissimum, Ipomoea purpurea, Typha latifolia, Musa x paradisiaca, Pteris cretica, Taxus baccata, Callistephus chinensis, Adiantum capillus-veneri, Leptochilus pteropus, Azolla sp., Pinus parviflora, Cedrus atlantica, Chamaecyparis thyoides, Chamaecyparis sp., Pothomorphe petalta, Peperomia rotundifolia, Cistanthe grandiflora, Euphorbia helioscopia, Cochlearia officinalis, Blumenbachia hieronymi, Elsholtzia ciliata, Chaenorhinum minus, Centaurea benedicta, Trigonella caerulea, Tragopodon pratensis, Lactuca perennis, Scabiosa atropurpurea, Anthurium upalaense, Anthurium willdenowii, Crocus vernus, Iris pseudacorus, Dracaena draco, Aloe sp., Asphodelus fistulosus, Chamaedorea elegans, Triticum dicoccum, Briza maxima, Cenchrus ciliaris, Festuca myuros, Beckmannia syzigachne, Juncus effusus, Luzula luzuloides, Typha angustifolia, Cyperus prolifer, Carex flacca, Tradescantia zebrina, Commelina nilagirica, Pitcairnia imbricata, Canna indica, Pinus parviflora Glauca, Ipomoea purpurea Bojer, Trigonella caerulea Ser., Beckmannia syzigachne Fernald, Nicotiana tabacum SR-1, Cedrus atlantica Carr., Crocus vernus Hill [Vissenberg 2003]
- not: cellotetraose; Phaseolus vulgaris, Pisum sativum, Tropaeolum majus [Lorences 1993, Fanutti 1996]
- oligosaccharides of cello-, chito- and/or oligoglucurono-series are much less effective than xyloglucan-derived oligosaccharides; Pisum sativum, Tropaeolum majus [Sulova 2001]
- prediction of union type and energy stability of the complexes formed between PrXTH1 and different substrates (XXXGXXXG, XXFGXXFG, XLFGXLFG and cellulose), structures overview. Molecular docking, molecular dynamics, MM-GBSA and electrostatic potential calculations are employed to predict the binding modes, free energies of interaction, and the distribution of electrostatic charge. The results suggest that the enzyme forms more stable complexes with hemicellulose substrates than cellulose, and the best ligand is the xyloglucan XLFGXLFG. PrXTH1 is able to interact with different xyloglycans structures but no activity is observed for cellulose as substrate; Pinus radiata [Morales-Quintana 2019]
- protein-ligand interaction analysis and mode of FcXTH2, overview. Favorable binding energies are obtained between FcXTH2 and the different ligands. Nevertheless, the interaction of FcXTH2 with XXXGXXXG is highly favored, and a weaker binding interaction is found between the protein and cellodextrin 8-mer or XXFGXXFG as ligands. Different octasaccharides are positioned along the open groove of the protein. Only XXXGXXXG hemicellulose octasaccharide locates close to two of the catalytic residues (Glu85, Asp87) being able to interact with them; Fragaria chiloensis [Morales-Quintana 2020]
- substrate specificity of isozymes PtoXTH27 and PtoXTH34, PtoXTH34 has a higher affinity for XXXG. The receptor substrate of XTH in plants may be XXXG, or xyloglucan oligosaccharides with different chain lengths or structures, such as XLLG and XXXGXXXG. The different affinities of PtoXTH34 and PtoXTH27 for XXXG may be due to the diversity of receptor substrates in plants. Additionally, PtoXTH27 may have other receptor substrates with higher affinity; Populus tomentosa [Jiang 2020]
- tXET-B2 has no hydrolytic activity; Solanum lycopersicum [Arrowsmith 1995]
- the enzyme exhibits broad substrate specificity by transferring xyloglucan or hydroxyethylcellulose fragments not only to oligoxyloglucosides and cellooligosaccharides but also to oligosaccharides derived from beta-(1,4)-D-glucuronoxylan, beta-(1,6)-D-glucan, mixed-linkage beta-(1,3 1,4)-D-glucan and at a relatively low rate also to beta-(1,3)-gluco-oligosaccharides; Tropaeolum majus [Stratilova 2010]
- the enzyme shows both xyloglucan endotransglucosylase and xyloglucan hydrolase activity; Vigna angularis, Oryza sativa, Pisum sativum, Allium ampeloprasum, Daucus carota, Cucumis sativus, Tropaeolum majus, Piper sp., Lactuca sativa ssp. capitata [Kaku 2004, Yokoyama 2004, Farkas 2005]
- transglycosylation acceptor binding mechanism, structure-function study; Populus tremula x Populus tremuloides [Johansson 2004]
- usage of cellulose-bound tamarind seed xyloglucan as donor substrate and [1-3H]XXXGol as acceptor substrate; Petroselinum sp. [Chormova 2015]
- usage of xyloglucan heptasaccharide XXXG and its reduced form XXXGol as donor substrates; Nicotiana tabacum [Miedes 2011]
- when expressed in vitro, the recombinant DkXTH8 protein exhibits strict xyloglucan endotransglycosylase activity (XET, EC 2.4.1.207), whereas no xyloglucan endohydrolase activity (XEH, EC 3.2.1.151) is observed; Diospyros kaki [Han 2016b]
- xyloglucan xyloglucosyl transferases act as xyloglucan endotransglycosylases and use a disproportionation reaction mechanism, tamarind xyloglucan is used as a donor substrate; Hordeum vulgare [Vaaje-Kolstad 2010b]
- xyloglucan xyloglucosyl transferases act as xyloglucan endotransglycosylases and use a disproportionation reaction mechanism, tamarind xyloglucan is used as a donor substrate and [Xylp(alpha1,6)]-Glcp(beta1,4)-[Xylp(alpha1,6)]-Glcp(beta1,4)-[Xylp(alpha1,6)]-Glcp(beta1,4)-Glcp as acceptor substrate; Hordeum vulgare [Vaaje-Kolstad 2010b]
- xyloglucan xyloglucosyl transferases act as xyloglucan endotransglycosylases and use a disproportionation reaction mechanism, tamarind xyloglucan is used as a donor substrate. Transglycosylation reactions are catalysed by HvXET6 during a two-stage reaction cycle; Hordeum vulgare [Vaaje-Kolstad 2010b]
- [Xyl(alpha1-6)]Glc(beta1-4)[Xyl(alpha1-6)]Glc(beta1-4)[Xyl(alpha1-6)]Glc(beta1-4)Glc(beta1-4)[Xyl(alpha1-6)]Glc + [Xyl(alpha1-6)]Glc(beta1-4)[Xyl(alpha1-6)]Glc(beta1-4)[Xyl(alpha1-6)]Glc(beta1-4)Glc-8-aminonaphthalene-1,3,6-trisulfonic acid -> [Xyl(alpha1-6)]Glc(beta1-4)Glc + [Xyl(alpha1-6)]Glc(beta1-4)[Xyl(alpha1-6)]Glc(beta1-4)[Xyl(alpha1-6)]Glc(beta1-4)Glc(beta1-4)[Xyl(alpha1-6)]Glc(beta1-4)[Xyl(alpha1-6)]Glc(beta1-4)[Xyl(alpha1-6)]Glc(beta1-4)Glc-8-aminonaphthalene-1,3,6-trisulfonic acid; Populus tremula x Populus tremuloides [Saura-Valls 2008]
- [Xyl(alpha1-6)]Glc(beta1-4)[Xyl(alpha1-6)]Glc(beta1-4)[Xyl(alpha1-6)]Glc(beta1-4)Glc(beta1-4)[Xyl(alpha1-6)]Glc(beta1-4)[Xyl(alpha1-6)]Glc(beta1-4)[Xyl(alpha1-6)]Glc(beta1-4)Glc + [Xyl(alpha1-6)]Glc(beta1-4)[Xyl(alpha1-6)]Glc(beta1-4)[Xyl(alpha1-6)]Glc(beta1-4)Glc-8-aminonaphthalene-1,3,6-trisulfonic acid -> [Xyl(alpha1-6)]Glc(beta1-4)[Xyl(alpha1-6)]Glc(beta1-4)[Xyl(alpha1-6)]Glc(beta1-4)Glc + [Xyl(alpha1-6)]Glc(beta1-4)[Xyl(alpha1-6)]Glc(beta1-4)[Xyl(alpha1-6)]Glc(beta1-4)Glc(beta1-4)[Xyl(alpha1-6)]Glc(beta1-4)[Xyl(alpha1-6)]Glc(beta1-4)[Xyl(alpha1-6)]Glc(beta1-4)Glc(beta1-4)[Xyl(alpha1-6)]Glc(beta1-4)[Xyl(alpha1-6)]Glc(beta1-4)[Xyl(alpha1-6)]Glc(beta1-4)Glc(beta1-4)[Xyl(alpha1-6)]Glc(beta1-4)[Xyl(alpha1-6)]Glc(beta1-4)[Xyl(alpha1-6)]Glc(beta1-4)Glc-8-aminonaphthalene-1,3,6-trisulfonic acid; Populus tremula x Populus tremuloides [Saura-Valls 2008]
- [Xyl(alpha1-6)]Glc(beta1-4)[Xyl(alpha1-6)]Glc(beta1-4)[Xyl(alpha1-6)]Glc(beta1-4)Glc(beta1-4)[Xyl(alpha1-6)]Glc(beta1-4)[Xyl(alpha1-6)]Glc(beta1-4)[Xyl(alpha1-6)]Glc(beta1-4)Glc + [Xyl(alpha1-6)]Glc(beta1-4)[Xyl(alpha1-6)]Glc(beta1-4)[Xyl(alpha1-6)]Glc(beta1-4)Glc-8-aminonaphthalene-1,3,6-trisulfonic acid -> [Xyl(alpha1-6)]Glc(beta1-4)[Xyl(alpha1-6)]Glc(beta1-4)[Xyl(alpha1-6)]Glc(beta1-4)Glc + [Xyl(alpha1-6)]Glc(beta1-4)[Xyl(alpha1-6)]Glc(beta1-4)[Xyl(alpha1-6)]Glc(beta1-4)Glc(beta1-4)[Xyl(alpha1-6)]Glc(beta1-4)[Xyl(alpha1-6)]Glc(beta1-4)[Xyl(alpha1-6)]Glc(beta1-4)Glc-8-aminonaphthalene-1,3,6-trisulfonic acid; Populus tremula x Populus tremuloides [Saura-Valls 2008, Piens 2008]
- [Xyl(alpha1-6)]Glc(beta1-4)[Xyl(alpha1-6)]Glc(beta1-4)[Xyl(alpha1-6)]Glc(beta1-4)Glc(beta1-4)[Xyl(alpha1-6)]Glc(beta1-4)[Xyl(alpha1-6)]Glc(beta1-4)[Xyl(alpha1-6)]Glc(beta1-4)Glc + [Xyl(alpha1-6)]Glc(beta1-4)[Xyl(alpha1-6)]Glc(beta1-4)[Xyl(alpha1-6)]Glc(beta1-4)Glc-8-aminonaphthalene-1,3,6-trisulfonic acid -> [Xyl(alpha1-6)]Glc(beta1-4)[Xyl(alpha1-6)]Glc(beta1-4)[Xyl(alpha1-6)]Glc(beta1-4)Glc(beta1-4)[Xyl(alpha1-6)]Glc(beta1-4)[Xyl(alpha1-6)]Glc(beta1-4)[Xyl(alpha1-6)]Glc(beta1-4)Glc(beta1-4)[Xyl(alpha1-6)]Glc(beta1-4)[Xyl(alpha1-6)]Glc(beta1-4)[Xyl(alpha1-6)]Glc(beta1-4)Glc-8-aminonaphthalene-1,3,6-trisulfonic acid; Populus tremula x Populus tremuloides [Saura-Valls 2008]
- [Xyl(alpha1-6)]Glc(beta1-4)[Xyl(alpha1-6)]Glc(beta1-4)[Xyl(alpha1-6)]Glc(beta1-4)Glc(beta1-4)[Xyl(alpha1-6)]Glc(beta1-4)[Xyl(alpha1-6)]Glc(beta1-4)[Xyl(alpha1-6)]Glc(beta1-4)Glc(beta1-4)[Xyl(alpha1-6)]Glc(beta1-4)[Xyl(alpha1-6)]Glc(beta1-4)[Xyl(alpha1-6)]Glc(beta1-4)Glc + [Xyl(alpha1-6)]Glc(beta1-4)[Xyl(alpha1-6)]Glc(beta1-4)[Xyl(alpha1-6)]Glc(beta1-4)Glc-8-aminonaphthalene-1,3,6-trisulfonic acid -> [Xyl(alpha1-6)]Glc(beta1-4)[Xyl(alpha1-6)]Glc(beta1-4)[Xyl(alpha1-6)]Glc(beta1-4)Glc + [Xyl(alpha1-6)]Glc(beta1-4)[Xyl(alpha1-6)]Glc(beta1-4)[Xyl(alpha1-6)]Glc(beta1-4)Glc(beta1-4)[Xyl(alpha1-6)]Glc(beta1-4)[Xyl(alpha1-6)]Glc(beta1-4)[Xyl(alpha1-6)]Glc(beta1-4)Glc(beta1-4)[Xyl(alpha1-6)]Glc(beta1-4)[Xyl(alpha1-6)]Glc(beta1-4)[Xyl(alpha1-6)]Glc(beta1-4)Glc-8-aminonaphthalene-1,3,6-trisulfonic acid; Populus tremula x Populus tremuloides [Saura-Valls 2008]
- [Xyl(alpha1-6)]Glc(beta1-4)[Xyl(alpha1-6)]Glc(beta1-4)[Xyl(alpha1-6)]Glc(beta1-4)Glc(beta1-4)[Xyl(alpha1-6)]Glc(beta1-4)[Xyl(alpha1-6)]Glc(beta1-4)[Xyl(alpha1-6)]Glc(beta1-4)Glc(beta1-4)[Xyl(alpha1-6)]Glc(beta1-4)[Xyl(alpha1-6)]Glc(beta1-4)[Xyl(alpha1-6)]Glc(beta1-4)Glc + [Xyl(alpha1-6)]Glc(beta1-4)[Xyl(alpha1-6)]Glc(beta1-4)[Xyl(alpha1-6)]Glc(beta1-4)Glc-8-aminonaphthalene-1,3,6-trisulfonic acid -> [Xyl(alpha1-6)]Glc(beta1-4)[Xyl(alpha1-6)]Glc(beta1-4)[Xyl(alpha1-6)]Glc(beta1-4)Glc + [Xyl(alpha1-6)]Glc(beta1-4)[Xyl(alpha1-6)]Glc(beta1-4)[Xyl(alpha1-6)]Glc(beta1-4)Glc(beta1-4)[Xyl(alpha1-6)]Glc(beta1-4)[Xyl(alpha1-6)]Glc(beta1-4)[Xyl(alpha1-6)]Glc(beta1-4)Glc-8-aminonaphthalene-1,3,6-trisulfonic acid; Populus tremula x Populus tremuloides [Saura-Valls 2008]
- [Xyl(alpha1-6)]Glc(beta1-4)[Xyl(alpha1-6)]Glc(beta1-4)[Xyl(alpha1-6)]Glc(beta1-4)Glc(beta1-4)[Xyl(alpha1-6)]Glc(beta1-4)[Xyl(alpha1-6)]Glc(beta1-4)[Xyl(alpha1-6)]Glc(beta1-4)Glc(beta1-4)[Xyl(alpha1-6)]Glc(beta1-4)[Xyl(alpha1-6)]Glc(beta1-4)[Xyl(alpha1-6)]Glc(beta1-4)Glc + [Xyl(alpha1-6)]Glc(beta1-4)[Xyl(alpha1-6)]Glc(beta1-4)[Xyl(alpha1-6)]Glc(beta1-4)Glc-8-aminonaphthalene-1,3,6-trisulfonic acid -> [Xyl(alpha1-6)]Glc(beta1-4)[Xyl(alpha1-6)]Glc(beta1-4)[Xyl(alpha1-6)]Glc(beta1-4)Glc(beta1-4)[Xyl(alpha1-6)]Glc(beta1-4)[Xyl(alpha1-6)]Glc(beta1-4)[Xyl(alpha1-6)]Glc(beta1-4)Glc(beta1-4)[Xyl(alpha1-6)]Glc(beta1-4)[Xyl(alpha1-6)]Glc(beta1-4)[Xyl(alpha1-6)]Glc(beta1-4)Glc(beta1-4)[Xyl(alpha1-6)]Glc(beta1-4)[Xyl(alpha1-6)]Glc(beta1-4)[Xyl(alpha1-6)]Glc(beta1-4)Glc-8-aminonaphthalene-1,3,6-trisulfonic acid; Populus tremula x Populus tremuloides [Saura-Valls 2008]
- [Xyl(alpha1-6)]Glc(beta1-4)[Xyl(alpha1-6)]Glc(beta1-4)[Xyl(alpha1-6)]Glc(beta1-4)Glc(beta1-4)[Xyl(alpha1-6)]Glc(beta1-4)[Xyl(alpha1-6)]Glc(beta1-4)Glc + [Xyl(alpha1-6)]Glc(beta1-4)[Xyl(alpha1-6)]Glc(beta1-4)[Xyl(alpha1-6)]Glc(beta1-4)Glc-8-aminonaphthalene-1,3,6-trisulfonic acid -> [Xyl(alpha1-6)]Glc(beta1-4)[Xyl(alpha1-6)]Glc(beta1-4)Glc + [Xyl(alpha1-6)]Glc(beta1-4)[Xyl(alpha1-6)]Glc(beta1-4)[Xyl(alpha1-6)]Glc(beta1-4)Glc(beta1-4)[Xyl(alpha1-6)]Glc(beta1-4)[Xyl(alpha1-6)]Glc(beta1-4)[Xyl(alpha1-6)]Glc(beta1-4)Glc(beta1-4)[Xyl(alpha1-6)]Glc(beta1-4)[Xyl(alpha1-6)]Glc(beta1-4)[Xyl(alpha1-6)]Glc(beta1-4)Glc-8-aminonaphthalene-1,3,6-trisulfonic acid; Populus tremula x Populus tremuloides [Saura-Valls 2008]
- [Xyl(alpha1-6)]Glc(beta1-4)[Xyl(alpha1-6)]Glc(beta1-4)[Xyl(alpha1-6)]Glc(beta1-4)Glc(beta1-4)[Xyl(alpha1-6)]Glc(beta1-4)[Xyl(alpha1-6)]Glc(beta1-4)Glc + [Xyl(alpha1-6)]Glc(beta1-4)[Xyl(alpha1-6)]Glc(beta1-4)[Xyl(alpha1-6)]Glc(beta1-4)Glc-8-aminonaphthalene-1,3,6-trisulfonic acid -> [Xyl(alpha1-6)]Glc(beta1-4)[Xyl(alpha1-6)]Glc(beta1-4)Glc + [Xyl(alpha1-6)]Glc(beta1-4)[Xyl(alpha1-6)]Glc(beta1-4)[Xyl(alpha1-6)]Glc(beta1-4)Glc(beta1-4)[Xyl(alpha1-6)]Glc(beta1-4)[Xyl(alpha1-6)]Glc(beta1-4)[Xyl(alpha1-6)]Glc(beta1-4)Glc-8-aminonaphthalene-1,3,6-trisulfonic acid; Populus tremula x Populus tremuloides [Saura-Valls 2008]
- [Xyl(alpha1-6)]Glc(beta1-4)[Xyl(alpha1-6)]Glc(beta1-4)[Xyl(alpha1-6)]Glc(beta1-4)Glc(beta1-4)Glc(beta1-4)Glc + [Xyl(alpha1-6)]Glc(beta1-4)[Xyl(alpha1-6)]Glc(beta1-4)[Xyl(alpha1-6)]Glc(beta1-4)Glc-8-aminonaphthalene-1,3,6-trisulfonic acid -> Glc(beta1-4)Glc + [Xyl(alpha1-6)]Glc(beta1-4)[Xyl(alpha1-6)]Glc(beta1-4)[Xyl(alpha1-6)]Glc(beta1-4)Glc(beta1-4)[Xyl(alpha1-6)]Glc(beta1-4)[Xyl(alpha1-6)]Glc(beta1-4)[Xyl(alpha1-6)]Glc(beta1-4)Glc-8-aminonaphthalene-1,3,6-trisulfonic acid; Populus tremula x Populus tremuloides [Saura-Valls 2008]

References:
[Fry 1992] Fry, S.C.; Smith, R.C.; Renwick, K.F.; Martin, D.J.; Hodge, S.K.; Matthews, K.J. Xyloglucan endotransglycosylase, a new wall-loosening enzyme activity from plants (1992), Biochem. J., 282, 821-828.
[Nishitani 1992] Nishitani, K.; Tominaga, R. Endo-xyloglucan transferase, a novel class of glycosyltransferase that catalyzes transfer of a segment of xyloglucan molecule to another xyloglucan molecule (1992), J. Biol. Chem., 267, 21058-21064.
[Lorences 1993] Lorences, E.P.; Fry, S.C. Xyloglucan oligosaccharides with at least two alpha-D-xylose residues act as acceptor substrates for xyloglucan endotransglycosylase and promote the depolymerisation of xyloglucan (1993), Physiol. Plant., 88, 105-112.
[Fanutti 1993] Fanutti, C.; Gidley, M.J.; Reid, J.S.G. Action of a pure xyloglucan endo-transglycosylase (formerly called xyloglucan-specific endo-(1-->4)-beta-D-glucanase) from the cotyledons of germinated nasturtium seeds (1993), Plant J., 3, 691-700.
[Schröder 1998] Schröder, R.; Atkinson, R.G.; Langenkämper, G.; Redgwell, R.J. Biochemical and molecular characterisation of xyloglucan endotransglycosylase from ripe kiwifruit (1998), Planta, 204, 242-251.
[Purugganan 1997] Purugganan, M.M.; Braam, J.; Fry, S.C. The Arabidopsis TCH4 xyloglucan endotransglycosylase. Substrate specificity, pH optimum, and cold tolerance (1997), Plant Physiol., 115, 181-190.
[Antosiesicz 1997] Antosiesicz, D.M.; Purugganan, M.M.; Polisensky, D.H.; Braam, J. Cellular localization of Arabidopsis xyloglucan endotransglycosylase-related proteins during development and after wind stimulation (1997), Plant Physiol., 115, 1319-1328.
[Arrowsmith 1995] Arrowsmith, D.A.; de Silva, J. Characterisation of two tomato fruit-expressed cDNAs encoding xyloglucan endo-transglycosylase (1995), Plant Mol. Biol., 28, 391-403.
[Fanutti 1996] Fanutti, C.; Gidley, M.J.; Reid, J.S.G Substrate subsite recognition of the xyloglucan endo-transglycosylase or xyloglucan-specific endo-(1-->4)-beta-D-glucanase from the cotyledons of germinated nasturtium (Tropaeolum majus L.) seeds (1996), Planta, 200, 221-228.
[Sulova 2001] Sulova, Z.; Baran, R.; Farkas, V. Release of complexed xyloglucan endotransglycosylase (XET) from plant cell walls by a transglycosylation reaction with xyloglucan-derived oligosaccharides (2001), Plant Physiol. Biochem., 39, 927-932.
[Campbell 1999] Campbell, P.; Braam, J. In vitro activities of four xyloglucan endotransglycosylases from Arabidopsis (1999), Plant J., 18, 371-382.
[Bourquin 2002] Bourquin, V.; Nishikubo, N.; Abe, H.; Brumer, H.; Denman, S.; Eklund, M.; Christiernin, M.; Teeri, T.T.; Sundberg, B.; Mellerowicz, E.J. Xyloglucan endotransglycosylases have a function during the formation of secondary cell walls of vascular tissues (2002), Plant Cell, 14, 3073-3088.
[Vissenberg 2003] Vissenberg, K.; Van Sandt, V.; Fry, S.C.; Verbelen, J.P. Xyloglucan endotransglucosylase action is high in the root elongation zone and in the trichoblasts of all vascular plants from Selaginella to Zea mays (2003), J. Exp. Bot., 54, 335-344.
[Henriksson 2003] Henriksson, H.; Denman, S.E.; Campuzano, I.D.; Ademark, P.; Master, E.R.; Teeri, T.T.; Brumer, H. N-linked glycosylation of native and recombinant cauliflower xyloglucan endotransglycosylase 16A (2003), Biochem. J., 375, 61-73.
[Kallas 2005] Kallas, A.M.; Piens, K.; Denman, S.E.; Henriksson, H.; Faldt, J.; Johansson, P.; Brumer, H.; Teeri, T.T. Enzymatic properties of native and deglycosylated hybrid aspen (Populus tremulaxtremuloides) xyloglucan endotransglycosylase 16A expressed in Pichia pastoris (2005), Biochem. J., 390, 105-113.
[Johansson 2004] Johansson, P.; Brumer, H.3rd.; Baumann, M.J.; Kallas, A.M.; Henriksson, H.; Denman, S.E.; Teeri, T.T.; Jones, T.A. Crystal structures of a poplar xyloglucan endotransglycosylase reveal details of transglycosylation acceptor binding (2004), Plant Cell, 16, 874-886.
[Kaku 2004] Kaku, T.; Tabuchi, A.; Wakabayashi, K.; Hoson, T. Xyloglucan oligosaccharides cause cell wall loosening by enhancing xyloglucan endotransglucosylase/hydrolase activity in azuki bean epicotyls (2004), Plant Cell Physiol., 45, 77-82.
[Yokoyama 2004] Yokoyama, R.; Rose, J.K.; Nishitani, K. A surprising diversity and abundance of xyloglucan endotransglucosylase/hydrolases in rice. Classification and expression analysis (2004), Plant Physiol., 134, 1088-1099.
[Sulova 2003b] Sulova, Z.; Baran, R.; Farkas, V. Divergent modes of action on xyloglucan of two isoenzymes of xyloglucan endo-transglycosylase from Tropaeolum majus (2003), Plant Physiol. Biochem., 41, 431-437.
[Farkas 2005] Farkas, V.; Ait-Mohand, F.; Stratilova, E. Sensitive detection of transglycosylating activity of xyloglucan endotransglycosylase/hydrolase (XTH) after isoelectric focusing in polyacrylamide gels (2005), Plant Physiol. Biochem., 43, 431-435.
[Takeda 2004] Takeda, T.; Fry, S.C. Control of xyloglucan endotransglucosylase activity by salts and anionic polymers (2004), Planta, 219, 722-732.
[Hrmova 2007] Hrmova, M.; Farkas, V.; Lahnstein, J.; Fincher, G.B. A Barley xyloglucan xyloglucosyl transferase covalently links xyloglucan, cellulosic substrates, and (1,3;1,4)-beta-D-glucans (2007), J. Biol. Chem., 282, 12951-12962.
[Baumann 2007] Baumann, M.J.; Ekloef, J.M.; Michel, G.; Kallas, A.M.; Teeri, T.T.; Czjzek, M.; Brumer, H. Structural evidence for the evolution of xyloglucanase activity from xyloglucan endo-transglycosylases: Biological implications for cell wall metabolism (2007), Plant Cell, 19, 1947-1963.
[Saura-Valls 2008] Saura-Valls, M.; Faure, R.; Brumer, H.; Teeri, T.T.; Cottaz, S.; Driguez, H.; Planas, A. Active-site mapping of a Populus xyloglucan endo-transglycosylase with a library of xylogluco-oligosaccharides (2008), J. Biol. Chem., 283, 21853-21863.
[Piens 2008] Piens, K.; Faure, R.; Sundqvist, G.; Baumann, M.J.; Saura-Valls, M.; Teeri, T.T.; Cottaz, S.; Planas, A.; Driguez, H.; Brumer, H. Mechanism-based labeling defines the free energy change for formation of the covalent glycosyl-enzyme intermediate in a xyloglucan endo-transglycosylase (2008), J. Biol. Chem., 283, 21864-21872.
[Fry 2008] Fry, S.C.; Mohler, K.E.; Nesselrode, B.H.; Frankova, L. Mixed-linkage beta-glucan: xyloglucan endotransglucosylase, a novel wall-remodelling enzyme from Equisetum (horsetails) and charophytic algae (2008), Plant J., 55, 240-252.
[Takeda 2008] Takeda, T.; Miller, J.G.; Fry, S.C. Anionic derivatives of xyloglucan function as acceptor but not donor substrates for xyloglucan endotransglucosylase activity (2008), Planta, 227, 893-905.
[Hrmova 2009] Hrmova, M.; Farkas, V.; Harvey, A.J.; Lahnstein, J.; Wischmann, B.; Kaewthai, N.; Ezcurra, I.; Teeri, T.T.; Fincher, G.B. Substrate specificity and catalytic mechanism of a xyloglucan xyloglucosyl transferase HvXET6 from barley (Hordeum vulgare L.) (2009), FEBS J., 276, 437-456.
[Maris 2009] Maris, A.; Suslov, D.; Fry, S.C.; Verbelen, J.P.; Vissenberg, K. Enzymic characterization of two recombinant xyloglucan endotransglucosylase/hydrolase (XTH) proteins of Arabidopsis and their effect on root growth and cell wall extension (2009), J. Exp. Bot., 60, 3959-3972.
[Stratilova 2010] Stratilova, E.; Ait-Mohand, F.; Rehulka, P.; Garajova, S.; Flodrova, D.; Rehulkova, H.; Farkas, V. Xyloglucan endotransglycosylases (XETs) from germinating nasturtium (Tropaeolum majus) seeds: Isolation and characterization of the major form (2010), Plant Physiol. Biochem., 48, 207-215.
[Maris 2011] Maris, A.; Kaewthai, N.; Ekloef, J.M.; Miller, J.G.; Brumer, H.; Fry, S.C.; Verbelen, J.P.; Vissenberg, K. Differences in enzymic properties of five recombinant xyloglucan endotransglucosylase/hydrolase (XTH) proteins of Arabidopsis thaliana (2011), J. Exp. Bot., 62, 261-271.
[Vaaje-Kolstad 2010b] Vaaje-Kolstad, G.; Farkas, V.; Hrmova, M.; Fincher, G.B. Xyloglucan xyloglucosyl transferases from barley (Hordeum vulgare L.) bind oligomeric and polymeric xyloglucan molecules in their acceptor binding sites (2010), Biochim. Biophys. Acta, 1800, 674-684.
[Miedes 2011] Miedes, E.; Zarra, I.; Hoson, T.; Herbers, K.; Sonnewald, U.; Lorences, E.P. Xyloglucan endotransglucosylase and cell wall extensibility (2011), J. Plant Physiol., 168, 196-203.
[Nishikubo 2011] Nishikubo, N.; Takahashi, J.; Roos, A.A.; Derba-Maceluch, M.; Piens, K.; Brumer, H.; Teeri, T.T.; Stalbrand, H.; Mellerowicz, E.J. Xyloglucan endo-transglycosylase-mediated xyloglucan rearrangements in developing wood of hybrid aspen (2011), Plant Physiol., 155, 399-413.
[Miedes 2013] Miedes, E.; Suslov, D.; Vandenbussche, F.; Kenobi, K.; Ivakov, A.; Van Der Straeten, D.; Lorences, E.P.; Mellerowicz, E.J.; Verbelen, J.P.; Vissenberg, K. Xyloglucan endotransglucosylase/hydrolase (XTH) overexpression affects growth and cell wall mechanics in etiolated Arabidopsis hypocotyls (2013), J. Exp. Bot., 64, 2481-2497.
[Munoz-Bertomeu 2013] Munoz-Bertomeu, J.; Miedes, E.; Lorences, E.P. Expression of xyloglucan endotransglucosylase/hydrolase (XTH) genes and XET activity in ethylene treated apple and tomato fruits (2013), J. Plant Physiol., 170, 1194-1201.
[Shi 2015a] Shi, Y.Z.; Zhu, X.F.; Miller, J.G.; Gregson, T.; Zheng, S.J.; Fry, S.C. Distinct catalytic capacities of two aluminium-repressed Arabidopsis thaliana xyloglucan endotransglucosylase/hydrolases, XTH15 and XTH31, heterologously produced in Pichia (2015), Phytochemistry, 112, 160-169.
[Chormova 2015] Chormova, D.; Franková, L.; Defries, A.; Cutler, S.; Fry, S. Discovery of small molecule inhibitors of xyloglucan endotransglucosylase (XET) activity by high-throughput screening (2015), Phytochemistry, 117, 220-236.
[Simmons 2015] Simmons, T.; Mohler, K.; Holland, C.; Goubet, F.; Frankova¡, L.; Houston, D.; Hudson, A.; Meulewaeter, F.; Fry, S. Hetero-trans-beta-glucanase, an enzyme unique to Equisetum plants, functionalizes cellulose (2015), Plant J., 83, 753-769.
[Shi 2015b] Shi, Y.; Zhu, X.; Miller, J.; Gregson, T.; Zheng, S.; Fry, S. Distinct catalytic capacities of two aluminium-repressed Arabidopsis thaliana xyloglucan endotransglucosylase/hydrolases, XTH15 and XTH31, heterologously produced in Pichia (2015), Phytochemistry, 112, 160-169 .
[Han 2015b] Han, Y.; Zhu, Q.; Zhang, Z.; Meng, K.; Hou, Y.; Ban, Q.; Suo, J.; Rao, J. Analysis of xyloglucan endotransglycosylase/hydrolase (XTH) genes and diverse roles of isoenzymes during persimmon fruit development and postharvest softening (2015), PLoS ONE, 10, e0123668 .
[Olsen 2017] Olsen, S.; Krause, K. Activity of xyloglucan endotransglucosylases/hydrolases suggests a role during host invasion by the parasitic plant Cuscuta reflexa (2017), PLoS ONE, 12, e0176754 .
[Han 2016b] Han, Y.; Ban, Q.; Li, H.; Hou, Y.; Jin, M.; Han, S.; Rao, J. DkXTH8, a novel xyloglucan endotransglucosylase/hydrolase in persimmon, alters cell wall structure and promotes leaf senescence and fruit postharvest softening (2016), Sci. Rep., 6, 39155 .
[Nguyen-Phan 2019] Nguyen-Phan, T.C.; Fry, S.C. Functional and chemical characterization of XAF a heat-stable plant polymer that activates xyloglucan endotransglucosylase/hydrolase (XTH) (2019), Ann. Bot., 124, 131-148 .
[Ruprecht 2018] Ruprecht, C.; Dallabernardina, P.; Smith, P.; Urbanowicz, B.; Pfrengle, F. Analyzing xyloglucan endotransglycosylases by incorporating synthetic oligosaccharides into plant cell walls (2018), ChemBioChem, 19, 793-798 .
[Jiang 2020] Jiang, Y.; Li, Y.; Lu, C.; Tang, Y.; Jiang, X.; Gai, Y. Isolation and characterization of Populus xyloglucan endotransglycosylase/hydrolase (XTH) involved in osmotic stress responses (2020), Int. J. Biol. Macromol., 155, 1277-1287 .
[Morales-Quintana 2020] Morales-Quintana, L.; Beltran, D.; Mendez-Yanez, A.; Valenzuela-Riffo, F.; Herrera, R.; Moya-Leon, M.A. Characterization of FcXTH2, a novel xyloglucan endotransglycosylase/hydrolase enzyme of chilean strawberry with hydrolase activity (2020), Int. J. Mol. Sci., 21, 3380 .
[Witasari 2019] Witasari, L.D.; Huang, F.C.; Hoffmann, T.; Rozhon, W.; Fry, S.C.; Schwab, W. Higher expression of the strawberry xyloglucan endotransglucosylase/hydrolase genes FvXTH9 and FvXTH6 accelerates fruit ripening (2019), Plant J., 100, 1237-1253 .
[Stratilova 2019] Stratilova, B.; Firakova, Z.; Klaudiny, J.; Sestak, S.; Kozmon, S.; Strouhalova, D.; Garajova, S.; Ait-Mohand, F.; Horvathova, A.; Farkas, V.; Stratilova, E.; Hrmova, M. Engineering the acceptor substrate specificity in the xyloglucan endotransglycosylase TmXET6.3 from nasturtium seeds (Tropaeolum majus L.) (2019), Plant Mol. Biol., 100, 181-197 .
[Morales-Quintana 2019] Morales-Quintana, L.; Carrasco-Orellana, C.; Beltran, D.; Moya-Leon, M.A.; Herrera, R. Molecular insights of a xyloglucan endo-transglycosylase/hydrolase of radiata pine (PrXTH1) expressed in response to inclination kinetics and computational study (2019), Plant Physiol. Biochem., 136, 155-161 .